Paper: PMC12322745
Pathway figure: Synthetic pathway to (a) lutidine betaine (Lut-bet); (b) precursors (3 and 5) and corresponding betaines (3a and 5a); (c) carbazole precursor (4) and corresponding betaine (4a)
